MNXR185559: reaction in the MetaNetX namespace

Reaction: a 1-acyl-2-[(R)-12-hydroxyoleoyl]-sn-glycero-3-phosphocholine + 2 FERRICYTOCHROME-B5 + H2O = 2 FERROCYTOCHROME-B5 + a 1-acyl-2-(9Z)-octadecenoyl-sn-glycero-3-phosphocholine + O2
Not balanced or not checked.
Compounds:
- a 1-acyl-2-[(R)-12-hydroxyoleoyl]-sn-glycero-3-phosphocholine (MNXM3778; chebi:86048), C27H51NO9P*, charge 0, SMILES [*]C(=O)OC[C@H](COP(=O)([O-])OCC[N+](C)(C)C)OC(=O)CCCCCCC/C=C\C[C@H](O)CCCCCC
- FERRICYTOCHROME-B5 (MNXM726595; seedM:cpd27029), C34H30FeN4O4*, charge -1, SMILES [*][Fe-]123N4C5=CC6=C(C=C)C(C)=C(C=C7C(C)=C(CCC(=O)[O-])C(=[N+]71)[CH+]C1=C(CCC(=O)[O-])C(C)=C(C=C4C(C=C)=C5C)N12)N63
- H2O (WATER; mnx:WATER), H2O, charge 0, SMILES [H]O[H]
- FERROCYTOCHROME-B5 (MNXM726613; seedM:cpd27031), C34H30FeN4O4*, charge -2, SMILES [*][Fe-2]123N4C5=CC6=C(C=C)C(C)=C(C=C7C(C)=C(CCC(=O)[O-])C(=[N+]71)[CH+]C1=C(CCC(=O)[O-])C(C)=C(C=C4C(C=C)=C5C)N12)N63
- a 1-acyl-2-(9Z)-octadecenoyl-sn-glycero-3-phosphocholine (MNXM732551; chebi:58293), C27H51NO8P*, charge 0, SMILES [*]C(=O)OC[C@H](COP(=O)([O-])OCC[N+](C)(C)C)OC(=O)CCCCCCC/C=C\CCCCCCCC
- O2 (MNXM735438; chebi:15379), O2, charge 0, SMILES O=O

The same reaction in each source database:
- ModelSEED rxn44138: O2 + 2 H+ + 1-ACYL-2-OLEOYL-SN-GLYCERO-3-PHOSPHOCHOL + 2 FERROCYTOCHROME-B5 = H2O + 1-ACYL-2-S-12-HYDROXYOLEOYL-SN-GLYCE + 2 FERRICYTOCHROME-B5
